rotigotine
Rattus norvegicus, Comparative Toxicogenomics Database, MeSH C047508

Interactions in context:
- rotigotine inhibits the reaction [Estradiol results in increased secretion of PRL protein] (PMID 40070087)

Effects on cell and tissue processes:
- rotigotine inhibits the reaction [[Estradiol results in increased positive regulation of prolactin secretion] which results in increased secretion of PRL protein], in Plasma (PMID 40070087)
